Arylamine N-acetyltransferase 2 (gene NAT2, UniProt A4Z6Y5, HMDBP09136, locus 8p22)

Organism: Homo sapiens
Type: enzyme
General function: Involved in acetyltransferase activity
Domains: Acetyltransf_2 (PF00797)

Reactions:
Acetyl-CoA+an arylamine = Coenzyme A+an N-acetylarylamine (experimental data)
Paraxanthine = 5-Acetylamino-6-formylamino-3-methyluracil (experimental data; R07940)
reaction R08036 (experimental data)
reaction R08248 (experimental data)
reaction R08250 (experimental data)

Associated metabolites:
Aniline; 3-Aminosalicylic acid

Gene Ontology:
Function: catalytic activity; transferase activity; transferase activity, transferring acyl groups; transferase activity, transferring acyl groups other than amino-acyl groups; acyltransferase activity; acetyltransferase activity
Process: metabolic process